MNXR157710: Galactolipid galactosyltransferase(18:1(9Z)/16:1(9Z))

Reaction: 1,2-Diacyl-sn-glycerol(16:1(9Z)/16:0) + Digalactosyldiacylglycerol (1-(9Z)-octadecenoyl,2-(9Z)-hexadecenoyl, 18:1(9Z)/16:1(9Z)) = 1,2-Diacyl-3-O-galactosyl-sn-glycerol(16:1(9Z)/16:0) + Monogalactosyldiacylglycerol (1-(9Z)-octadecenoyl,2-(9Z)-hexadecenoyl, 18:1(9Z)/16:1(9Z))
Not balanced or not checked.
Compounds:
- 1,2-Diacyl-sn-glycerol(16:1(9Z)/16:0) (MNXM1091520; biggM:12dgr1619Z160)
- Digalactosyldiacylglycerol (1-(9Z)-octadecenoyl,2-(9Z)-hexadecenoyl, 18:1(9Z)/16:1(9Z)) (MNXM146384; biggM:dgdg1819Z1619Z)
- 1,2-Diacyl-3-O-galactosyl-sn-glycerol(16:1(9Z)/16:0) (MNXM1093366; biggM:mgdg1619Z160)
- Monogalactosyldiacylglycerol (1-(9Z)-octadecenoyl,2-(9Z)-hexadecenoyl, 18:1(9Z)/16:1(9Z)) (MNXM147159; biggM:mgdg1819Z1619Z)

The same reaction in each source database:
- BiGG GGGT_OLE_HDE_3_h (Galactolipid galactosyltransferase(18:1(9Z)/16:1(9Z))): Digalactosyldiacylglycerol (1-(9Z)-octadecenoyl,2-(9Z)-hexadecenoyl, 18:1(9Z)/16:1(9Z)) + 1,2-Diacyl-sn-glycerol(16:1(9Z)/16:0) = Monogalactosyldiacylglycerol (1-(9Z)-octadecenoyl,2-(9Z)-hexadecenoyl, 18:1(9Z)/16:1(9Z)) + 1,2-Diacyl-3-O-galactosyl-sn-glycerol(16:1(9Z)/16:0)
